# Other_receptors;ReceptorTypePhosphatases
Organism: Homo sapiens
Source: Surfaceome, subclasses

Members (19):
- PTPRA, PTPRB, PTPRC, PTPRD, PTPRF, PTPRG, PTPRH, PTPRJ, PTPRK, PTPRM, PTPRN, PTPRN2, PTPRO, PTPRQ, PTPRR, PTPRS, PTPRT, PTPRU, PTPRZ1